Caption: Riparian–stream interactions that could be altered by salt additions. Direct pathways are solid lines, indirect pathways are dashed, shapes are pools and arrows are processes. Hexagons represent inorganic salt pools. Circles represent detrital pools. Squares represent living biotic pools. White text represents abiotic processes, yellow text represents biotic processes. Numbers next to text are for reference to the specific processes connecting pools. Pathway 1 (PW1: pink arrows) demonstrates how salts can impact stream detrital processing through direct salt inputs and runoff (runoff (1)) and subsequent increased stream salinity that may impact osmoregulation of aquatic biota (microbial decomposers, detritivores and algae) (osmoregulation (2)); the quality of detritus (detrital quality (3)), aquatic biota consumption of detritus and associated microbial decomposers and algae (consumption (4)) also interact to mediate the amount and quality of detritus (double-headed arrows). Decomposition of detritus (decomposition (5)) changes the quality and quantity of fine particulate (FPOM) and dissolved organic matter (DOM) that is consumed (6) by microbial decomposers and detritivores to then influence the timing and emergence (7) of aquatic insects. Pathway 2 (PW2: green arrows) demonstrates how salts may indirectly impact detrital processing from plant uptake of salt in riparian systems (uptake (8)). The resulting salt-enriched plant tissue and leaf litterfall (litterfall (9)) are then deposited to aquatic or terrestrial systems, which impact terrestrial biota (microbial decomposers and detritivores) by altering consumption (consumption (10)) and decomposition in riparian systems (decomposition (11)). Altered consumption and decomposition of leaf litter changes the quantity and quality of FPOM and DOM that can enter stream systems (leaching & transport (12)). Pathway 3 (PW3: blue arrows) demonstrates how salt can directly impact terrestrial detrital processing by increasing salt consumption by microbial decomposers and detritivores (consumption (13)) and then alters their growth and decomposition (decomposition (14)) and the subsequent generation and quantity of FPOM and DOM input to riparian and stream systems (leaching and transport (12)) or consumption by terrestrial microbial decomposers and detritivores (consumption 14). Lastly, these three pathways may ultimately impact microbial decomposers and detritivore emergence timing and quantity (emergence (7)) that generates positive or negative feedback loops between riparian and stream systems. Drawings by Natalie Clay.
Paper: Multiple riparian–stream connections are predicted to change in response to salinization. Sally A. Entrekin, et al. Philos Trans R Soc Lond B Biol Sci. 2019 Jan 21;374(1764):20180042. PMC6283969, F1
Pathway figure: Riparian–stream interactions that could be altered by salt additions
